Transforming growth factor B (TGFB) and bone morphogenetic proteins (BMP) signaling pathway
The TGF-β Family in Glioblastoma. Irene Golán-Cancela, et al. Int J Mol Sci. 2024 Jan;25(2). PMC10816220, F1

Transforming growth factor β (TGF-β) and bone morphogenetic proteins (BMP) signaling pathway. The canonical signaling pathway for TGF-β and BMP occurs through R-SMAD proteins, SMAD2/3 for TGF-β and SMAD1/5/8 for BMP. In both cases, Co-SMAD4 forms a complex with R-SMADs, and the timeric complex is translocated into the nucleus where it functions as a transcription factor. I-SMAD6/7 act as negative regulators of TGF-β and BMP signaling. The non-canonical signaling pathway works through non-SMAD proteins like ERK-MAP kinase, p38/JNK, RhoA/ROCK, JAK/STAT, or PI3K/AKT/mTOR. Created with BioRender.com

Text mining of the figure suggests these Homo sapiens genes: SMAD1, SMAD5, SMAD2, SMAD3, SMAD7, SMURF2, SMAD4, SMAD6, RHOA, MTOR
